Organism: Schizosaccharomyces pombe
Source: iPTMnet
Note: the organism is that of the substrates

Substrates (phosphorylation sites) (3):
- crb2 (DNA repair protein): T215 (UniProt); PMID 10488332
- drc1 (DNA replication preinitiation complex assembly protein): S87 (UniProt); T154 (UniProt); T60 (UniProt); T74 (UniProt); T99 (UniProt); PMID 11937031
- rum1 (CDK inhibitor Rum1): T58 (UniProt); T62 (UniProt); PMID 9430640

Enzyme: cdc2
